Emerging Prospects for Combating Fungal Infections by Targeting Phosphatidylinositol Transfer Proteins
Emerging Prospects for Combating Fungal Infections by Targeting Phosphatidylinositol Transfer Proteins. Danish Khan, et al. Int J Mol Sci. 2021 Jul;22(13):6754. PMC8269425, F11

Mechanisms for “bypass Sec14”. Loss-of-function mutations in specific non-essential genes restores cell viability in the face of functional ablation of the normally essential Sec14. These “bypass Sec14” mutations affect the individual metabolism of both phospholipid binding ligands of Sec14. The affected pathways are shown in simplified form. Mutations that affect PtdCho metabolism specifically inactivate the CDP-choline pathway for PtdCho biosynthesis, the enzymes of which are highlighted in red. Interestingly, ablation of the de novo phosphatidylethanolamine (PtdEtn) methylation pathway for PtdCho biosynthesis, even under conditions where this pathway is the sole pathway for net production of PtdCho, has no effect on the cellular requirement for Sec14 function. Loss-of-function mutations that impact inositol phospholipid metabolism do so via inactivation of antagonists of PtdIns(4)P signaling. These include mutations that functionally ablate the Sac1 PtdIns(4)P phosphatase Sac1 and or the PtdIns(4)phosphate/sterol exchange protein Kes1/Osh4—also highlighted in red.
